Curated chemical-gene interactions, Comparative Toxicogenomics Database
Organism: Canis lupus familiaris

Effects on cell and tissue processes:
- the compound affects regulation of heart rate, in Cardiovascular System (PMID 1527735)

Compound: dofetilide (MeSH C063533)
